EC 2.3.1.1: amino-acid N-acetyltransferase (BRENDA) (part 2 of 4)
Reaction: acetyl-CoA + L-glutamate = CoA + N-acetyl-L-glutamate

Inhibitors (-) (continued):
- uric acid (significantly increases the apparent Km for glutamate and decreases velocity of N-acetylglutamate synthetase, with little effect on carbamoylphosphate synthase-1. Inhibition is reversed by supplementation with N-carbamylglutamate); Rattus norvegicus [Nissim 2011]
- xanthine (significantly increases the apparent Km for glutamate and decreases velocity of N-acetylglutamate synthetase, with little effect on carbamoylphosphate synthase-1. Inhibition is reversed by supplementation with N-carbamylglutamate); Rattus norvegicus [Nissim 2011]
- Zn2+ (0.1 mM, 43% inhibition); Escherichia coli [Marvil 1977]
- Zn2+ (ZnCl2, 0.1 mM, 70-90% inhibition); Rattus norvegicus [Shigesada 1978]

Ki:
- 0.015 mM for acetyl-CoA; Mycobacterium tuberculosis [Errey 2005]
- 0.07 mM for acetyl-glutamate; Rattus norvegicus [Shigesada 1978]
- 0.49 mM for N-acetyl-L-glutamate; Homo sapiens [Bachmann 1982]
- 0.71 mM for propionyl-CoA; Rattus norvegicus [Powers-Lee 1985]
- 1.3 mM for butyryl-CoA (at pH 8.5 and 30°C); Homo sapiens [Dercksen 2014]
- 1.6 mM for acetyl-CoA (mutant delQ284, in presence of 2 mM arginine); Pseudomonas aeruginosa [Sancho-Vaello 2009]
- 1.9 mM for isovaleryl-CoA (at pH 8.5 and 30°C); Homo sapiens [Dercksen 2014]
- 10.1 mM for acetyl-CoA (mutant delE283delQ284, in presence of 2 mM arginine); Pseudomonas aeruginosa [Sancho-Vaello 2009]
- 15.1 mM for acetyl-CoA (mutant ins284Ains285A, in presence of 2 mM arginine); Pseudomonas aeruginosa [Sancho-Vaello 2009]
- 152 mM for L-glutamate (mutant ins284Ains285A, in presence of 2 mM arginine); Pseudomonas aeruginosa [Sancho-Vaello 2009]
- 2.4 mM for acetyl-CoA (wild-type enzyme, in presence of 2 mM arginine); Pseudomonas aeruginosa [Sancho-Vaello 2009]
- 3 mM for acetyl-CoA (mutant delE283delQ284); Pseudomonas aeruginosa [Sancho-Vaello 2009]
- 30 mM for L-glutamine; Mycobacterium tuberculosis [Errey 2005]
- 60 mM for L-glutamate (mutant ins284A); Pseudomonas aeruginosa [Sancho-Vaello 2009]
- 67 mM for L-glutamate (mutant ins284Ains285A); Pseudomonas aeruginosa [Sancho-Vaello 2009]
- 7.9 mM for acetyl-CoA (mutant delQ284); Pseudomonas aeruginosa [Sancho-Vaello 2009]
- 72 mM for L-glutamate (wild-type enzyme); Pseudomonas aeruginosa [Sancho-Vaello 2009]
- 78 mM for L-glutamate (mutant ins284A, in presence of 2 mM arginine); Pseudomonas aeruginosa [Sancho-Vaello 2009]

IC50:
- 0.0012 mM for L-arginine (substrate L-glutamate, pH 8.0, temperature not specified in the publication); Mycobacterium tuberculosis [Das 2019]
- 0.00156 mM for L-arginine (substrate L-glutamine, pH 8.0, temperature not specified in the publication); Mycobacterium tuberculosis [Das 2019]
- 0.17 mM for xanthine (pH 7.4, 37°C); Rattus norvegicus [Nissim 2011]
- 0.19 mM for L-arginine; Neisseria gonorrhoeae [Min 2009]
- 0.24 mM for uric acid (pH 7.4, 37°C); Rattus norvegicus [Nissim 2011]
- 0.36 mM for isobutylmethylxanthine (pH 7.4, 37°C); Rattus norvegicus [Nissim 2011]
- 2 mM for L-arginine (pH and temperature not specified in the publication); Escherichia coli [Shi 2015]
- 2.5 mM for CoA (pH and temperature not specified in the publication); Escherichia coli [Shi 2015]
- 25 mM for N-acetyl-L-glutamate (pH and temperature not specified in the publication); Escherichia coli [Shi 2015]

KM:
- Michaelis-Menten kinetics; Homo sapiens [Zhao 2013b]
- no saturation with L-glutamate up to 600 mM; Mycobacterium tuberculosis [Errey 2005]
- 0.05 mM for acetyl-CoA (wild-type enzyme, in presence of 2 mM arginine); Pseudomonas aeruginosa [Sancho-Vaello 2009]
- 0.07 mM for acetyl-CoA (mutant ins284Ains285A); Pseudomonas aeruginosa [Sancho-Vaello 2009]
- 0.09 mM for acetyl-CoA (wild-type enzyme); Pseudomonas aeruginosa [Sancho-Vaello 2009]
- 0.1 mM for acetyl-CoA; Neisseria gonorrhoeae [Min 2009]
- 0.1 mM for acetyl-CoA (mutant ins284A); Pseudomonas aeruginosa [Sancho-Vaello 2009]
- 0.13 mM for acetyl-CoA (mutant ins284Ains285A, in presence of 2 mM arginine); Pseudomonas aeruginosa [Sancho-Vaello 2009]
- 0.14 mM for acetyl-CoA (mutant ins284A, in presence of 2 mM arginine); Pseudomonas aeruginosa [Sancho-Vaello 2009]
- 0.15 mM for acetyl-CoA; Mycobacterium tuberculosis [Errey 2005]
- 0.15 mM for acetyl-CoA (mutant delQ284, in presence of 2 mM arginine); Pseudomonas aeruginosa [Sancho-Vaello 2009]
- 0.22 mM for acetyl-CoA (mutant delE283delQ284, in presence of 2 mM arginine); Pseudomonas aeruginosa [Sancho-Vaello 2009]
- 0.24 mM for acetyl-CoA (mutant delQ284); Pseudomonas aeruginosa [Sancho-Vaello 2009]
- 0.26 mM for acetyl-CoA (mutant delE283delQ284); Pseudomonas aeruginosa [Sancho-Vaello 2009]
- 0.3 mM for acetyl-CoA (at pH 8.5 and 30°C); Homo sapiens [Dercksen 2014]
- 0.38 mM for acetyl-CoA; Rattus norvegicus [Kamemoto 1985]
- 0.6 mM for acetyl-CoA (pH 7.4, 37°C); Rattus norvegicus [Nissim 2011]
- 0.7 mM for acetyl-CoA; Rattus norvegicus [Shigesada 1978]
- 0.7 mM for acetyl-CoA (mutant G339A); Pseudomonas aeruginosa [Sancho-Vaello 2008]
- 0.7 mM for acetyl-CoA (pH and temperature not specified in the publication); Rattus norvegicus [Shi 2015]
- 0.76 mM for acetyl-CoA; Rattus norvegicus [Powers-Lee 1985, Sonoda 1983]
- 0.8 mM for acetyl-CoA; Rattus norvegicus [Uchiyama 1981]
- 0.8 mM for acetyl-CoA (wild-type); Pseudomonas aeruginosa [Sancho-Vaello 2008]
- 0.9 mM for acetyl-CoA (mutant E269A); Pseudomonas aeruginosa [Sancho-Vaello 2008]
- 0.9 mM for acetyl-CoA (mutant G146C); Pseudomonas aeruginosa [Sancho-Vaello 2008]
- 0.9 mM for acetyl-CoA (mutant G275A); Pseudomonas aeruginosa [Sancho-Vaello 2008]
- 0.94 mM for acetyl-CoA (mature enzyme without affinity tag); Homo sapiens [Caldovic 2006]
- 0.94 mM for acetyl-CoA (mature enzyme without affinity tag, in presence of 1 mM Arg); Homo sapiens [Caldovic 2006]
- 1 mM for acetyl-CoA (mutant K199A); Pseudomonas aeruginosa [Sancho-Vaello 2008]
- 1 mM for L-glutamate (pH and temperature not specified in the publication); Rattus norvegicus [Shi 2015]
- 1.01 mM for acetyl-CoA (mature enzyme with polyhistidine tag and thrombin protease recognition sequence); Mus musculus [Caldovic 2006]
- 1.1 mM for acetyl-CoA (mutant Y14A); Pseudomonas aeruginosa [Sancho-Vaello 2008]
- 1.2 mM for acetyl-CoA (mutant V358A); Pseudomonas aeruginosa [Sancho-Vaello 2008]
- 1.3 mM for acetyl-CoA (30°C, pH 9.0); Xanthomonas campestris [Qu 2007]
- 1.6 mM for glutamate; Neurospora crassa [Hinde 1986]
- 1.8 mM for acetyl-CoA (mutant L353V); Pseudomonas aeruginosa [Sancho-Vaello 2008]
- 1.9 mM for acetyl-CoA (mutant G368A); Pseudomonas aeruginosa [Sancho-Vaello 2008]
- 100 mM for L-glutamate (mutant delE283delQ284); Pseudomonas aeruginosa [Sancho-Vaello 2009]
- 106 mM for L-glutamate (mutant delQ284, in presence of 2 mM arginine); Pseudomonas aeruginosa [Sancho-Vaello 2009]
- 107 mM for L-glutamate (mutant delE283delQ284, in presence of 2 mM arginine); Pseudomonas aeruginosa [Sancho-Vaello 2009]
- 11.8 mM for L-glutamate (mutant G368A); Pseudomonas aeruginosa [Sancho-Vaello 2008]
- 11.9 mM for L-glutamate (mutant Y14A); Pseudomonas aeruginosa [Sancho-Vaello 2008]
- 12.9 mM for L-glutamate (mutant G339A); Pseudomonas aeruginosa [Sancho-Vaello 2008]
- 120 mM for L-glutamate (mutant G146C); Pseudomonas aeruginosa [Sancho-Vaello 2008]
- 2.1 mM for glutamate; Rattus norvegicus [Kamemoto 1985]
- 2.1 mM for L-glutamate (mutant ins284A); Pseudomonas aeruginosa [Sancho-Vaello 2009]
- 2.2 mM for L-glutamate (mutant ins284A, in presence of 2 mM arginine); Pseudomonas aeruginosa [Sancho-Vaello 2009]
- 2.3 mM for acetyl-CoA (mutant E352A); Pseudomonas aeruginosa [Sancho-Vaello 2008]
- 2.5 mM for L-glutamate; Rattus norvegicus [Uchiyama 1981]
- 2.5 mM for L-glutamate (mature enzyme without affinity tag); Homo sapiens [Caldovic 2006]
- 2.5 mM for L-glutamate (mature enzyme without affinity tag, in presence of 1 mM Arg); Homo sapiens [Caldovic 2006]
- 2.6 mM for L-glutamate (mutant ins284Ains285A); Pseudomonas aeruginosa [Sancho-Vaello 2009]
- 2.7 mM for acetyl-CoA (mutant E352D); Pseudomonas aeruginosa [Sancho-Vaello 2008]
- 2.8 mM for L-glutamate (30°C, pH 9.0); Xanthomonas campestris [Qu 2007]
- 2.91 mM for L-glutamate (mature enzyme with polyhistidine tag and thrombin protease recognition sequence); Mus musculus [Caldovic 2006]
- 20 mM for L-glutamate (mutant delQ284); Pseudomonas aeruginosa [Sancho-Vaello 2009]
- 27.5 mM for L-glutamate (in presence of 1 mM L-arginine); Neisseria gonorrhoeae [Min 2009]
- 280 mM for L-glutamine; Mycobacterium tuberculosis [Errey 2005]
- 3 mM for L-glutamate; Rattus norvegicus [Shigesada 1978]
- 3.2 mM for acetyl-CoA; Chlorella vulgaris [Morris 1975]
- 3.7 mM for L-glutamate; Rattus norvegicus [Powers-Lee 1985, Sonoda 1983]
- 342 mM for L-glutamate (mutant V358A); Pseudomonas aeruginosa [Sancho-Vaello 2008]
- 4.4 mM for acetyl-CoA; Homo sapiens [Bachmann 1982]
- 4.4 mM for acetyl-CoA (pH and temperature not specified in the publication); Homo sapiens [Shi 2015]
- 4.5 mM for L-glutamate; Neisseria gonorrhoeae [Min 2009]
- 4.6 mM for acetyl-CoA; Salmonella enterica subsp. enterica serovar Typhimurium [Powers-Lee 1985]
- 4.7 mM for L-glutamate (partially purified enzyme); Homo sapiens [Powers-Lee 1985]
- 4.9 mM for L-glutamate (mutant ins284Ains285A, in presence of 2 mM arginine); Pseudomonas aeruginosa [Sancho-Vaello 2009]
- 438 mM for L-glutamate (mutant E352D); Pseudomonas aeruginosa [Sancho-Vaello 2008]
- 5 mM for L-glutamate (wild-type); Pseudomonas aeruginosa [Sancho-Vaello 2008]
- 5.2 mM for L-glutamate (wild-type enzyme); Pseudomonas aeruginosa [Sancho-Vaello 2009]
- 5.4 mM for L-glutamate (mutant G275A); Pseudomonas aeruginosa [Sancho-Vaello 2008]
- 5.6 mM for L-glutamate (mutant L353V); Pseudomonas aeruginosa [Sancho-Vaello 2008]
- 557 mM for L-glutamate (mutant E352A); Pseudomonas aeruginosa [Sancho-Vaello 2008]
- 6 mM for L-glutamate (pH 7.4, 37°C); Rattus norvegicus [Nissim 2011]
- 6.3 mM for acetyl-CoA; Neurospora crassa [Hinde 1986]
- 6.6 mM for L-glutamate (in presence of 0.1 mM L-arginine); Neisseria gonorrhoeae [Min 2009]
- 6.7 mM for L-glutamate (mutant K199A); Pseudomonas aeruginosa [Sancho-Vaello 2008]
- 7.9 mM for L-glutamate (mutant E269A); Pseudomonas aeruginosa [Sancho-Vaello 2008]
- 8.1 mM for acetyl-CoA (partially purified enzyme); Homo sapiens [Powers-Lee 1985]
- 8.1 mM for glutamate; Homo sapiens [Bachmann 1982]
- 8.1 mM for L-glutamate (pH and temperature not specified in the publication); Homo sapiens [Shi 2015]
- 85 mM for L-glutamate (wild-type enzyme, in presence of 2 mM arginine); Pseudomonas aeruginosa [Sancho-Vaello 2009]

kcat:
- 0.22 s-1 for L-glutamate; Mycobacterium tuberculosis [Errey 2005]
- 0.78 s-1 for L-glutamine; Mycobacterium tuberculosis [Errey 2005]

Specific activity:
- 0.00000017 mmol N-acetylglutamate/min/g mucosa; Rattus norvegicus [Uchiyama 1981]
- assay procedure; Homo sapiens, Rattus norvegicus, Pisum sativum [Wakabayashi 1991, Yamada 1991, Jain 1984]
- no activity detectable upon addition of 1 mM arginine; Arabidopsis thaliana, Xanthomonas campestris [Haskins 2008]
- rapid and specific assay; Bos taurus [Driessen 1982]
- 0.0000135 µmol/min/mg (activity in liver of fetus, activity increases strongly after eating external diets until week 10 after birth); Rattus norvegicus [Yamada 1991]
- 0.0000136 µmol/min/mg (activity in intestine of fetus); Rattus norvegicus [Yamada 1991]
- 0.000014 µmol/min/mg; Rattus norvegicus [Powers-Lee 1985]
- 0.0000203 µmol/min/mg (activity in intestine at day 3 after birth); Rattus norvegicus [Yamada 1991]
- 0.0000455 µmol/min/mg (activity in intestine of adult); Rattus norvegicus [Yamada 1991]
- 0.0000643 µmol/min/mg (activity in intestine at day 1 after birth); Rattus norvegicus [Yamada 1991]
- 0.00013 µmol/min/mg; Salmonella enterica subsp. enterica serovar Typhimurium, Escherichia coli [Powers-Lee 1985]
- 0.000268 µmol/min/mg; Rattus norvegicus [Yamada 1991]
- 0.000268 µmol/min/mg (activity in liver of adult); Rattus norvegicus [Powers-Lee 1985]
- 0.002 µmol/min/mg (pH 8.0, 70°C, activity in cell culture in growth medium with 0.2% yeast extract); Saccharolobus solfataricus [Van de Casteele 1990]
- 0.002 µmol/min/mg (pH 8.0, 70°C, activity in cell culture in minimal growth medium with 20 mM glucose and 5 mM NH4+); Saccharolobus solfataricus [Van de Casteele 1990]
- 0.00286 µmol/min/mg; Homo sapiens [Bachmann 1982]
- 0.012 µmol/min/mg; Rattus norvegicus [Shigesada 1978]
- 0.053 µmol/min/mg (purified recombinant His-tagged enzyme, in absence of L-arginine); Homo sapiens [Schmidt 2005]
- 0.078 µmol/min/mg (mutant enzyme Y485F, at pH 8.5 and 30°C); Homo sapiens [Zhao 2013b]
- 0.081 µmol/min/mg (purified recombinant His-tagged enzyme, in presence of L-arginine); Homo sapiens [Schmidt 2005]
- 0.098 µmol/min/mg (wild-type); Xenopus tropicalis [Haskins 2008]
- 0.136 µmol/min/mg (wild-type + 1 mM arginine); Xenopus tropicalis [Haskins 2008]
- 0.139 µmol/min/mg (purified recombinant His-tagged enzyme in 10fold dilution, in absence of L-arginine); Homo sapiens [Schmidt 2005]
- 0.154 µmol/min/mg (mutant enzyme N479A, at pH 8.5 and 30°C); Homo sapiens [Zhao 2013b]
- 0.163 µmol/min/mg (purified recombinant His-tagged enzyme in 10fold dilution, in presence of L-arginine); Homo sapiens [Schmidt 2005]
- 0.325 µmol/min/mg (purified recombinant His-tagged enzyme in 50fold dilution, in absence of L-arginine); Homo sapiens [Schmidt 2005]
- 0.346 µmol/min/mg (mature recombinant enzyme in the absence of arginine); Mus musculus [Caldovic 2002]
- 0.359 µmol/min/mg (purified recombinant His-tagged enzyme in 50fold dilution, in presence of L-arginine); Homo sapiens [Schmidt 2005]
- 0.438 µmol/min/mg (wild-type); Xenopus laevis [Haskins 2008]
- 0.528 µmol/min/mg (wild-type + 1 mM arginine); Xenopus laevis [Haskins 2008]
- 0.572 µmol/min/mg (wild-type + 1mM arginine); Maricaulis maris [Haskins 2008]
- 0.803 µmol/min/mg (mature recombinant enzyme in the presence of 1 mM arginine); Mus musculus [Caldovic 2002]
- 0.857 µmol/min/mg (mutant enzyme Y441F, at pH 8.5 and 30°C); Homo sapiens [Zhao 2013b]
- 1.05 µmol/min/mg (wild type enzyme, at pH 8.5 and 30°C); Homo sapiens [Zhao 2013b]
- 1.84 µmol/min/mg (wild-type + 1mM arginine); Escherichia coli [Haskins 2008]
- 10.64 µmol/min/mg (wild-type); Danio rerio [Haskins 2008]
- 111.7 µmol/min/mg (wild-type); Xanthomonas campestris [Haskins 2008]
- 114.9 µmol/min/mg (mutant delQ284); Pseudomonas aeruginosa [Sancho-Vaello 2009]
- 12.22 µmol/min/mg (mutant F121C); Mus musculus [Haskins 2008]
- 12.27 µmol/min/mg (wild-type); Mus musculus [Haskins 2008]
- 12.57 µmol/min/mg (mutant G360P + 1 mM arginine); Mus musculus [Haskins 2008]
- 12.57 µmol/min/mg (mutant G360P + 1mM arginine); Mus musculus [Haskins 2008]
- 13 µmol/min/mg (mutant G360P); Mus musculus [Haskins 2008]
- 13.08 µmol/min/mg (mutant F121C + 1 mM arginine); Mus musculus [Haskins 2008]
- 133 µmol/min/mg; Escherichia coli [Marvil 1977]
- 15.28 µmol/min/mg (mutant E354A + 1 mM arginine); Mus musculus [Haskins 2008]
- 15.47 µmol/min/mg (mutant E354A); Mus musculus [Haskins 2008]
- 15.89 µmol/min/mg (wild-type + 1 mM arginine); Takifugu rubripes [Haskins 2008]
- 20.88 µmol/min/mg (wild-type); Takifugu rubripes [Haskins 2008]
- 24 µmol/min/mg (mutant delE283delQ284); Pseudomonas aeruginosa [Sancho-Vaello 2009]
- 25.56 µmol/min/mg (wild-type + 1 mM arginine); Mus musculus [Haskins 2008]
- 26.68 µmol/min/mg (mutant E280A + 1 mM arginine); Xanthomonas campestris [Haskins 2008]
- 26.68 µmol/min/mg (mutant E280A + 1mM arginine); Xanthomonas campestris [Haskins 2008]
- 26.93 µmol/min/mg (mutant E280A); Xanthomonas campestris [Haskins 2008]
- 29.1 µmol/min/mg; Neisseria gonorrhoeae [Shi 2008]
- 3.19 µmol/min/mg (mutant G362S + 1 mM arginine); Mus musculus [Haskins 2008]
- 3.22 µmol/min/mg (mutant G362S); Mus musculus [Haskins 2008]
- 3.39 µmol/min/mg (mutant G286P + 1 mM arginine); Xanthomonas campestris [Haskins 2008]
- 3.39 µmol/min/mg (mutant G286P + 1mM arginine); Xanthomonas campestris [Haskins 2008]
- 3.51 µmol/min/mg (mutant G286P); Xanthomonas campestris [Haskins 2008]
- 31.6 µmol/min/mg; Rattus norvegicus [Uchiyama 1981]
- 4.31 µmol/min/mg (mutant F35C + 1 mM arginine); Xanthomonas campestris [Haskins 2008]
- 4.31 µmol/min/mg (mutant F35C + 1mM arginine); Xanthomonas campestris [Haskins 2008]
- 4.4 µmol/min/mg (residual activity at inhibition by L-arginine); Neisseria gonorrhoeae [Min 2009]
- 4.97 µmol/min/mg (mutant enzyme S387A, at pH 8.5 and 30°C); Maricaulis maris [Zhao 2013a]
- 42.55 µmol/min/mg (mutant G288S + 1 mM arginine); Xanthomonas campestris [Haskins 2008]
- 42.55 µmol/min/mg (mutant G288S + 1mM arginine); Xanthomonas campestris [Haskins 2008]
- 43.6 µmol/min/mg (mutant ins284Ains285A); Pseudomonas aeruginosa [Sancho-Vaello 2009]
- 46.04 µmol/min/mg (mutant G288S); Xanthomonas campestris [Haskins 2008]
- 48.8 µmol/min/mg (mutant ins284A); Pseudomonas aeruginosa [Sancho-Vaello 2009]
- 5.475 µmol/min/mg (wild-type + 1 mM arginine); Danio rerio [Haskins 2008]
- 5.85 µmol/min/mg (wild-type); Escherichia coli [Haskins 2008]
- 6.81 µmol/min/mg (wild type enzyme, at pH 8.5 and 30°C); Maricaulis maris [Zhao 2013a]
- 62 µmol/min/mg (wild-type); Maricaulis maris [Haskins 2008]
- 71 µmol/min/mg (wild-type); Xanthomonas campestris [Haskins 2008]
- 76.04 µmol/min/mg; Xanthomonas campestris [Qu 2007]
- 79.4 µmol/min/mg (wild-type enzyme); Pseudomonas aeruginosa [Sancho-Vaello 2009]
- 9.11 µmol/min/mg (wild-type); Arabidopsis thaliana [Haskins 2008]
- 9.66 µmol/min/mg (mutant F35C); Xanthomonas campestris [Haskins 2008]
- 92.4 µmol/min/mg (in the presence of 1 mM L-arginine); Rattus norvegicus [Sonoda 1983]

Function:
- malfunction (enzyme deficiency results in elevated levels of plasma ammonia which is neurotoxic); Homo sapiens [Zhao 2013b]
- metabolism (Sulfolobus solfataricus lacks ornithine acetyltransferase and thus forms N-acetylglutamate exclusively via the energetically less favourable reaction catalysed by N-acetylglutamate synthase, investing 1 mol of acetyl CoA per mol of N-acetyl intermediate synthesized); Saccharolobus solfataricus [Van de Casteele 1990]
- physiological function (N-acetylglutamate synthase catalyzes the synthesis of N-acetyl-L-glutamate, an obligate cofactor for carbamyl phosphate synthetase I in the urea cycle. An N-terminal proline-rich motif of the enzyme is likely to function in signal transduction to carbamyl phosphate synthetase I, CPS1); Homo sapiens [Zhao 2013b]
- physiological function (first enzyme of bacterial and plant arginine biosynthesis, activator of urea cycle in animals); Pseudomonas aeruginosa [Sancho-Vaello 2008, Sancho-Vaello 2009]
- physiological function (first step in L-arginine biosynthesis in plants and micro organsims, inactive T-state with L-arginine bound and active R-state complexed with CoA and L-glutamate); Neisseria gonorrhoeae [Min 2009]
- physiological function the enzyme plays a role in citrulline and/or arginine biosynthesis during the first day of development and in ammonia detoxification thereafter; Danio rerio [Caldovic 2014]

Expression:
- intestinal mRNA levels are lower in 7- to 28-day-old than in 1-day-old pigs; Sus scrofa [Geng 2011]
- no repression by arginine; Saccharolobus solfataricus [Van de Casteele 1990]
- down-regulated (3 h after exposure to low oxygen concentration decrease in transcript levels, 3 h after exposure to air rapid decrease of transcript levels); Solanum lycopersicum [Kalamaki 2009]
- the enzyme is expressed between 24 and 48 h post fertilization (up-regulated); Danio rerio [Caldovic 2014]
- up-regulated (high expression at red fruit stage, first 3 h after exposure to low oxygen concentration higher transcript levels, 3 h after exposure to ethylene higher transcript levels); Solanum lycopersicum [Kalamaki 2009]

Localisation:
- chloroplast; Solanum lycopersicum [Kalamaki 2009]
- mitochondrion; Homo sapiens, Mus musculus [Schmidt 2005, Caldovic 2006, Zhao 2013b, Haskins 2016]
- mitochondrion (the enzyme contains an N-terminal putative mitochondrial targeting sequence); Mus musculus, Homo sapiens [Morizono 2004]

Source tissue:
- colon; Rattus norvegicus [Wakabayashi 1991]
- cotyledon; Pisum sativum [Jain 1984]
- duodenum; Homo sapiens [Wakabayashi 1991]
- flower; Solanum lycopersicum [Kalamaki 2009]
- fruit; Solanum lycopersicum [Kalamaki 2009]
- leaf; Solanum lycopersicum [Kalamaki 2009]
- liver; Homo sapiens, Rattus norvegicus, Mus musculus [Powers-Lee 1985, Shigesada 1978, Kamemoto 1985, Wakabayashi 1991, Sonoda 1983, Yamada 1991, Bachmann 1982, Morizono 2004, Tujioka 2005, Nissim 2011, Shi 2015, Dercksen 2016]
- lung; Rattus norvegicus [Wakabayashi 1991]
- petiole; Solanum lycopersicum [Kalamaki 2009]
- placenta; Rattus norvegicus [Wakabayashi 1991]
- root; Solanum lycopersicum [Kalamaki 2009]
- seed; Solanum lycopersicum [Kalamaki 2009]
- small intestine; Homo sapiens, Rattus norvegicus [Powers-Lee 1985, Wakabayashi 1991, Yamada 1991]
- small intestine (intestinal enzyme abundance declines progressively during the 28-day suckling period); Sus scrofa [Geng 2011]
- small intestine (little activity in muscle layer and serosa); Rattus norvegicus [Uchiyama 1981]
- small intestine (mucosa); Rattus norvegicus [Powers-Lee 1985, Uchiyama 1981]
- spleen; Rattus norvegicus [Wakabayashi 1991]
- stem; Solanum lycopersicum [Kalamaki 2009]
- stomach (mucosa); Homo sapiens [Wakabayashi 1991]
- submaxillary gland; Rattus norvegicus [Wakabayashi 1991]
- testis; Rattus norvegicus [Wakabayashi 1991]
- thymus; Rattus norvegicus [Wakabayashi 1991]
- uterus; Rattus norvegicus [Wakabayashi 1991]

Post-translational modification:
- proteolytic modification (2 processed forms with different N-terminal truncations are produced, i.e. a long and a short mature form); Mus musculus, Homo sapiens [Morizono 2004]

Variants:
- after 48 h at 30°C the mutant DELTAcg3035 exhibits poor growth on unsupplemented MM1 plates in comparison to the Corynebacterium glutamicum wild-type, indicating a bradytrophy of the mutant due to arginine limitation; Corynebacterium glutamicum [Petri 2013]
- the isolated catalytic N-acetyltransferase domain retains catalytic activity in the absence of the amino acid kinase domain; Homo sapiens [Zhao 2013b]
- A279T mutations that causes NAGS deficiency, late onset of disease; Homo sapiens [Caldovic 2007]
- A518T (mutant enzymes from patients with NAGS missense mutations are overexpressed in Escherichia coli NK5992. All mutated proteins show severe decrease in enzyme activity providing evidence for the disease-causing nature of the mutations); Homo sapiens [Schmidt 2005]
- A518T (naturally occurring mutation of a turkish patient suffering hyperammonemia, reconstruction of the mutation by site-directed mutagenesis, mutant enzyme shows over 95% reduced activity compared to the wild-type enzyme); Homo sapiens [Schmidt 2005]
- A518T mutations that causes NAGS deficiency, neonatal onset of disease; Homo sapiens [Caldovic 2007]
- C200R (mutant enzymes from patients with NAGS missense mutations are overexpressed in Escherichia coli NK5992. All mutated proteins show severe decrease in enzyme activity providing evidence for the disease-causing nature of the mutations); Homo sapiens [Schmidt 2005]
- C200R (naturally occurring mutation of a french patient suffering hyperammonemia, reconstruction of the mutation by site-directed mutagenesis, mutant enzyme shows over 95% reduced activity compared to the wild-type enzyme); Homo sapiens [Schmidt 2005]
- C200R mutations that causes NAGS deficiency, late onset of disease; Homo sapiens [Caldovic 2007]
- D336N (point mutation); Neisseria gonorrhoeae [Shi 2008]
- delE283delQ284 (decrease of enzyme activity, induced substrate inhibition by acetyl-CoA); Pseudomonas aeruginosa [Sancho-Vaello 2009]
- delQ284 (increase of enzyme activity, triggered acetyl-CoA inhibition); Pseudomonas aeruginosa [Sancho-Vaello 2009]
- E269A (mutation affects the putative arginine site); Pseudomonas aeruginosa [Sancho-Vaello 2008]
- E280A (specific activity (micromol/min/mg): 26.93, 26.68 (+ 1mM arginine), arginine inhibition is abolished); Xanthomonas campestris [Haskins 2008]
- E280A (specific activity (micromol/min/mg): 26.93, 26.68 (+1mM arginine), arginine inhibition is abolished); Xanthomonas campestris [Haskins 2008]
- E352A (mutation affects the GCN5-related N-acetyltransferase domain); Pseudomonas aeruginosa [Sancho-Vaello 2008]
- E352D (mutation affects the GCN5-related N-acetyltransferase domain); Pseudomonas aeruginosa [Sancho-Vaello 2008]
- E354A (specific activity (micromol/min/mg): 15.47, 15.28 (+ 1mM arginine), arginine activation is abolished); Mus musculus [Haskins 2008]
- E354A (specific activity (micromol/min/mg): 15.47, 15.28 (+1mM arginine), arginine activation is abolished); Mus musculus [Haskins 2008]
- E433D mutations that causes NAGS deficiency, late onset of disease; Homo sapiens [Caldovic 2007]
- F121C (specific activity (micromol/min/mg): 12.22, 13.08 (+ 1mM arginine), arginine activation is abolished); Mus musculus [Haskins 2008]
- F121C (specific activity (micromol/min/mg): 12.22, 13.08 (+1mM arginine), arginine activation is abolished); Mus musculus [Haskins 2008]
- F35C (specific activity (micromol/min/mg): 9.66, 4.31 (+ 1mM arginine), only partial inhibition by arginine); Xanthomonas campestris [Haskins 2008]
- F35C (specific activity (micromol/min/mg): 9.66, 4.31 (+1mM arginine), only partial inhibition by arginine); Xanthomonas campestris [Haskins 2008]
- G146C (corresponding to clinical mutation); Pseudomonas aeruginosa [Sancho-Vaello 2008]
- G275A (mutation affects the putative arginine site); Pseudomonas aeruginosa [Sancho-Vaello 2008]
- G286P (specific activity (micromol/min/mg): 3.51, 3.39 (+ 1mM arginine), no inhibition by arginine); Xanthomonas campestris [Haskins 2008]
- G286P (specific activity (micromol/min/mg): 3.51, 3.39 (+1mM arginine), no inhibition by arginine); Xanthomonas campestris [Haskins 2008]
- G287S (arginine feedback resistant mutant enzyme); Escherichia coli [Rajagopal 1998]
- G288S (specific activity (micromol/min/mg): 46.04, 42.55 (+ 1mM arginine), no inhibition by arginine); Xanthomonas campestris [Haskins 2008]
- G288S (specific activity (micromol/min/mg): 46.04, 42.55 (+1mM arginine), no inhibition by arginine); Xanthomonas campestris [Haskins 2008]
- G339A (mutation affects the GCN5-related N-acetyltransferase domain); Pseudomonas aeruginosa [Sancho-Vaello 2008]
- G360P (specific activity (micromol/min/mg): 13.00, 12.57 (+ 1mM arginine), arginine activation is abolished); Mus musculus [Haskins 2008]
- G360P (specific activity (micromol/min/mg): 13.00, 12.57 (+1mM arginine), arginine activation is abolished); Mus musculus [Haskins 2008]
- G362S (specific activity (micromol/min/mg): 3.22, 3.19 (+ 1mM arginine), arginine activation is abolished); Mus musculus [Haskins 2008]
- G362S (specific activity (micromol/min/mg): 3.22, 3.19 (+1mM arginine), arginine activation is abolished); Mus musculus [Haskins 2008]
- G368A (mutation affects the GCN5-related N-acetyltransferase domain); Pseudomonas aeruginosa [Sancho-Vaello 2008]
- H15Y (arginine feedback resistant mutant enzyme); Escherichia coli [Rajagopal 1998]
- ins284A (lower enzyme activity, decreased inhibition by arginine); Pseudomonas aeruginosa [Sancho-Vaello 2009]
- ins284Ains285A (lower enzyme acitivity, decreased inhibition by arginine); Pseudomonas aeruginosa [Sancho-Vaello 2009]
- K199A (mutation affects the putative arginine site); Pseudomonas aeruginosa [Sancho-Vaello 2008]
- K356H (inactive); Maricaulis maris [Zhao 2013a]
- L312P mutations that causes NAGS deficiency, late onset of disease; Homo sapiens [Caldovic 2007]
- L353V (corresponding to clinical mutation); Pseudomonas aeruginosa [Sancho-Vaello 2008]
- L430P (naturally occurring mutation of a turkish patient suffering hyperammonemia, reconstruction of the mutation by site-directed mutagenesis, mutant enzyme shows reduced activity compared to the wild-type enzyme); Homo sapiens [Schmidt 2005]
- L430P mutations that causes NAGS deficiency, neonatal onset of disease; Homo sapiens [Caldovic 2007]
- L442V mutations that causes NAGS deficiency, late onset of disease; Homo sapiens [Caldovic 2007]
- N391Q (inactive); Maricaulis maris [Zhao 2013a]
- N479A (site-directed mutagenesis, an active site mutant with reduced activity compared to the wild-type enzyme); Homo sapiens [Zhao 2013b]
- N479A (the mutant shows reduced activity compared to the wild type enzyme); Homo sapiens [Zhao 2013b]
- P427S (point mutation); Neisseria gonorrhoeae [Shi 2008]
- Q432R (arginine feedback resistant mutant enzyme); Escherichia coli [Rajagopal 1998]
- R386K (inactive); Maricaulis maris [Zhao 2013a]
- R509Q mutations that causes NAGS deficiency, late onset of disease; Homo sapiens [Caldovic 2007]
- R58H (arginine feedback resistant mutant enzyme); Escherichia coli [Rajagopal 1998]

References:
[Powers-Lee 1985] Powers-Lee, S.G. N-Acetylglutamate synthase (1985), Methods Enzymol., 113, 27-35.
[Shigesada 1978] Shigesada, K.; Tatibana, M. N-Acetylglutamate synthetase from rat-liver mitochondria. Partial purification and catalytic properties (1978), Eur. J. Biochem., 84, 285-291.
[Marvil 1977] Marvil, D.K.; Leisinger, T. N-Acetylglutamate synthase of Escherichia coli: purification, characterization, and molecular properties (1977), J. Biol. Chem., 252, 3295-3303.
[Driessen 1982] Driessen, H.P.C.; De Jong, W.W.; Tesser, G.I.; Bloemendal, H. A rapid and specific assay for N alpha-acetyltransferase activity (1982), Anal. Biochem., 125, 352-357.
[Kamemoto 1985] Kamemoto, E.S.; Atkinson, D.E. Modulation of the activity of rat liver acetylglutamate synthase by pH and arginine concentration (1985), Arch. Biochem. Biophys., 243, 100-107.
[Hinde 1986] Hinde, R.W.; Jacobson, J.A.; Weiss, R.L.; Davis, R.H. N-Acetyl-L-glutamate synthase of Neurospora crassa. Characteristics, localization, regulation, and genetic control (1986), J. Biol. Chem., 261, 5848-5852.
[Uchiyama 1981] Uchiyama, C.; Mori, M.; Tatibana, M. Subcellular localization and properties of N-acetylglutamate synthase in rat small intestinal mucosa (1981), J. Biochem., 89, 1777-1786.
[Wakabayashi 1991] Wakabayashi, Y.; Iwashima, A.; Yamada, E.; Yamada, R. Enzymological evidence for the indispensability of small intestine in the synthesis of arginine from glutamate. II. N-acetylglutamate synthase (1991), Arch. Biochem. Biophys., 291, 9-14.
[Sonoda 1983] Sonoda, T.; Tatibana, M. Purification of N-acetyl-L-glutamate synthetase from rat liver mitochondria and substrate and activator specificity of the enzyme (1983), J. Biol. Chem., 258, 9839-9844.
[Yamada 1991] Yamada, E.; Wakabayashi, Y. Development of pyrroline-5-carboxylate synthase and N-acetylglutamate synthase and their changes in lactation and aging (1991), Arch. Biochem. Biophys., 291, 15-23.
[Bachmann 1982] Bachmann, C.; Krahenbuhl, S.; Colombo, J.P. Purification and properties of acetyl-CoA:L-glutamate N-acetyltransferase from human liver (1982), Biochem. J., 205, 123-127.
[Morris 1975] Morris, C.J.; Thompson, J.F. Acetyl coenzyme A-glutamate acetyltransferase and N2-acetylornithine-glutamate acetyltransferase of Chlorella (1975), Plant Physiol., 55, 960-967.
[Jain 1984] Jain, J.C.; Shargool, P.D. A modified assay system for enzymes involved in N-acetyl group transfer reactions: its use to study enzymes involved in ornithine biosynthesis in plants (1984), Anal. Biochem., 138, 25-29.
[Rajagopal 1998] Rajagopal, B.S.; Deponte, J.; Tuchman, M.; Malamy, M.H. Use of inducible feedback-resistant N-acetylglutamate synthetase (argA) genes for enhanced arginine biosynthesis by genetically engineered Escherichia coli K-12 strains (1998), Appl. Environ. Microbiol., 64, 1805-1811.
[Caldovic 2002] Caldovic, L.; Morizono, H.; Yu, X.; Thompson, M.; Shi, D.; Gallegos, R.; Allewell, N.M.; Malamy, M.H.; Tuchman, M. Identification, cloning and expression of the mouse N-acetylglutamate synthase gene (2002), Biochem. J., 364, 825-831.
[Schmidt 2005] Schmidt, E.; Nuoffer, J.M.; Haberle, J.; Pauli, S.; Guffon, N.; Vianey-Saban, C.; Wermuth, B.; Koch, H.G. Identification of novel mutations of the human N-acetylglutamate synthase gene and their functional investigation by expression studies (2005), Biochim. Biophys. Acta, 1740, 54-59.
[Errey 2005] Errey, J.C.; Blanchard, J.S. Functional characterization of a novel ArgA from Mycobacterium tuberculosis (2005), J. Bacteriol., 187, 3039-3044.
[Morizono 2004] Morizono, H.; Caldovic, L.; Shi, D.; Tuchman, M. Mammalian N-acetylglutamate synthase (2004), Mol. Genet. Metab., 81 Suppl 1, S4-11.
[Qu 2007] Qu, Q.; Morizono, H.; Shi, D.; Tuchman, M.; Caldovic, L. A novel bifunctional N-acetylglutamate synthase-kinase from Xanthomonas campestris that is closely related to mammalian N-acetylglutamate synthase (2007), BMC Biochem., 8, 4.
[Caldovic 2007] Caldovic, L.; Morizono, H.; Tuchman, M. Mutations and polymorphisms in the human N-acetylglutamate synthase (NAGS) Gene (2007), Hum. Mutat., 28, 754-759.
[Tujioka 2005] Tujioka, K.; Fukaya, Y.; Sano, A.; Hayase, K.; Yokogoshi, H. Role of N-acetylglutamate turnover in urea synthesis of rats given proteins of different quality (2005), J. Nutr. Sci. Vitaminol., 51, 93-98.
[Caldovic 2006] Caldovic, L.; Lopez, G.Y.; Haskins, N.; Panglao, M.; Shi, D.; Morizono, H.; Tuchman, M. Biochemical properties of recombinant human and mouse N-acetylglutamate synthase (2006), Mol. Genet. Metab., 87, 226-232.
[Haskins 2008] Haskins, N.; Panglao, M.; Qu, Q.; Majumdar, H.; Cabrera-Luque, J.; Morizono, H.; Tuchman, M.; Caldovic, L. Inversion of allosteric effect of arginine on N-acetylglutamate synthase, a molecular marker for evolution of tetrapods (2008), BMC Biochem., 9, 24.
[Sancho-Vaello 2008] Sancho-Vaello, E.; Fernandez-Murga, M.L.; Rubio, V. Site-directed mutagenesis studies of acetylglutamate synthase delineate the site for the arginine inhibitor (2008), FEBS Lett., 582, 1081-1086.
[Sancho-Vaello 2009] Sancho-Vaello, E.; Fernandez-Murga, M.L.; Rubio, V. Mechanism of arginine regulation of acetylglutamate synthase, the first enzyme of arginine synthesis (2009), FEBS Lett., 583, 202-206.
[Shi 2008] Shi, D.; Sagar, V.; Jin, Z.; Yu, X.; Caldovic, L.; Morizono, H.; Allewell, N.M.; Tuchman, M. The crystal structure of N-acetyl-L-glutamate synthase from Neisseria gonorrhoeae provides insights into mechanisms of catalysis and regulation (2008), J. Biol. Chem., 283, 7176-7184.
[Min 2009] Min, L.; Jin, Z.; Caldovic, L.; Morizono, H.; Allewell, N.M.; Tuchman, M.; Shi, D. Mechanism of allosteric inhibition of N-acetyl-L-glutamate synthase by L-arginine (2009), J. Biol. Chem., 284, 4873-4880.
[Kalamaki 2009] Kalamaki, M.S.; Alexandrou, D.; Lazari, D.; Merkouropoulos, G.; Fotopoulos, V.; Pateraki, I.; Aggelis, A.; Carrillo-Lopez, A.; Rubio-Cabetas, M.J.; Kanellis, A.K. Over-expression of a tomato N-acetyl-L-glutamate synthase gene (SlNAGS1) in Arabidopsis thaliana results in high ornithine levels and increased tolerance in salt and drought stresses (2009), J. Exp. Bot., 60, 1859-1871.
[Geng 2011] Geng, M.; Li, T.; Kong, X.; Song, X.; Chu, W.; Huang, R.; Yin, Y.; Wu, G. Reduced expression of intestinal N-acetylglutamate synthase in suckling piglets: a novel molecular mechanism for arginine as a nutritionally essential amino acid for neonates (2011), Amino Acids, 40, 1513-1522.
[Nissim 2011] Nissim, I.; Horyn, O.; Nissim, I.; Daikhin, Y.; Caldovic, L.; Barcelona, B.; Cervera, J.; Tuchman, M.; Yudkoff, M. Down-regulation of hepatic urea synthesis by oxypurines: xanthine and uric acid inhibit N-acetylglutamate synthase (2011), J. Biol. Chem., 286, 22055-22068.
[Van de Casteele 1990] Van de Casteele, M.; Demarez, M.; Legrain, C.; Glansdorff, N.; Pierard, A. Pathways of arginine biosynthesis in extreme thermophilic archaeo- and eubacteria (1990), J. Gen. Microbiol., 136, 1177-1183.
[Zhao 2013a] Zhao, G.; Haskins, N.; Jin, Z.; M Allewell, N.; Tuchman, M.; Shi, D. Structure of N-acetyl-L-glutamate synthase/kinase from Maricaulis maris with the allosteric inhibitor L-arginine bound (2013), Biochem. Biophys. Res. Commun., 437, 585-590.
[Dercksen 2014] Dercksen, M.; IJlst, L.; Duran, M.; Mienie, L.J.; van Cruchten, A.; van der Westhuizen, F.H.; Wanders, R.J. Inhibition of N-acetylglutamate synthase by various monocarboxylic and dicarboxylic short-chain coenzyme A esters and the production of alternative glutamate esters (2014), Biochim. Biophys. Acta, 1842, 2510-2516.
[Petri 2013] Petri, K.; Walter, F.; Persicke, M.; Rueckert, C.; Kalinowski, J. A novel type of N-acetylglutamate synthase is involved in the first step of arginine biosynthesis in Corynebacterium glutamicum (2013), BMC Genomics, 14, 713.
[Shi 2015] Shi, D.; Allewell, N.M.; Tuchman, M. The N-acetylglutamate synthase family: structures, function and mechanisms (2015), Int. J. Mol. Sci., 16, 13004-13022.
[Zhao 2013b] Zhao, G.; Jin, Z.; Allewell, N.M.; Tuchman, M.; Shi, D. Crystal structure of the N-acetyltransferase domain of human N-acetyl-L-glutamate synthase in complex with N-acetyl-L-glutamate provides insights into its catalytic and regulatory mechanisms (2013), PLoS ONE, 8, e70369.
[Caldovic 2014] Caldovic, L.; Haskins, N.; Mumo, A.; Majumdar, H.; Pinter, M.; Tuchman, M.; Krufka, A. Expression pattern and biochemical properties of zebrafish N-acetylglutamate synthase (2014), PLoS ONE, 9, e85597.
[Das 2019] Das, U.; Singh, E.; Dharavath, S.; Tiruttani Subhramanyam, U.K.; Pal, R.K.; Vijayan, R.; Menon, S.; Kumar, S.; Gourinath, S.; Srinivasan, A. Structural insights into the substrate binding mechanism of novel ArgA from Mycobacterium tuberculosis (2019), Int. J. Biol. Macromol., 125, 970-978 .
[Dercksen 2016] Dercksen, M.; Duran, M.; IJlst, L.; Kulik, W.; Ruiter, J.P.; van Cruchten, A.; Tuchman, M.; Wanders, R.J. A novel UPLC-MS/MS based method to determine the activity of N-acetylglutamate synthase in liver tissue (2016), Mol. Genet. Metab., 119, 307-310 .
[Haskins 2016] Haskins, N.; Mumo, A.; Brown, P.H.; Tuchman, M.; Morizono, H.; Caldovic, L. Effect of arginine on oligomerization and stability of N-acetylglutamate synthase (2016), Sci. Rep., 6, 38711 .